Pathway: protein lipoylation via endogenous pathway
Organism: Paramagnetospirillum magneticum (strain ATCC 700264 / AMB-1) (Magnetospirillum magneticum)

Class: Protein modification

Sub-pathway: protein N(6)-(lipoyl)lysine from octanoyl-[acyl-carrier-protein]
Step 1 of 2: Octanoyltransferase, gene lipB (amb0721), UniProt Q2W9F0, EC 2.3.1.181
  octanoyl-[ACP] + L-lysyl-[protein] = N(6)-octanoyl-L-lysyl-[protein] + holo-[ACP] + H(+) [RHEA:17665]
  Location: Cytoplasm
  Evidence for the pathway: by sequence model
